fibronectin-binding autotransporter adhesin
KEGG ortholog K19231
Symbol: bmaC

[Functional classification]
- KEGG Orthology (KO) > Brite Hierarchies > Protein families: signaling and cellular processes > Transporters
- Transporters > Other transporters > Pores ion channels

[Cross-references]
- COG: COG3468 COG3210
- TC: 1.B.12

[References]
- Posadas DM et al. BmaC, a novel autotransporter of Brucella suis, is involved in bacterial adhesion to host cells. Cell Microbiol 14:965-82 (2012) doi:10.1111/j.1462-5822.2012.01771.x
